# Naphthalene family
KEGG reference pathway map07114
Class: Pathway map

## Compounds
* Naphthalene (C00829)
* 2-Naphthol (C11713)
* 1-Naphthol (C11714)
* 1-Methylnaphthalene (C14082)
* 2-Methylnaphthalene (C14098)

## Related pathways
* Rifamycins (map07023)
